Source: MetaCyc pathway diagram

Processes:
1. O2 + NADPH + trimethylamine => NADP+ + H2O + trimethylamine N-oxide
   catalysed by: Tmm; FMO 3
2. trimethylamine N-oxide + H+ => dimethylamine + formaldehyde
   catalysed by: trimethylamine-oxide aldolase; Tdm
3. dimethylamine + H+ + O2 + NADPH => formaldehyde + methylamine + NADP+ + H2O
   catalysed by: dimethylamine monooxygenase (dimethylamine monooxygenase ferredoxin subunit, dimethylamine monooxygenase α subunit, dimethylamine monooxygenase γ subunit); dimethylamine monooxygenase complex (DmmC, DmmB, DmmA)
4. methylamine + ATP + glu => N5-methyl-L-glutamine + phosphate + ADP + H+
   catalysed by: glutamate--methylamine ligase; Msil_2635
5. N5-methyl-L-glutamine + H2O + glu <=> N-methyl-L-glutamate + ammonium + glu
   catalysed by: N-methyl-L-glutamate synthase (MgsC, MgsA, MgsB); N-methyl-L-glutamate synthase (needs or is activated by FMN) (inhibited by hydroxylamine, hydrazine)
6. H2O + N-methyl-L-glutamate + A => A(H2) + formaldehyde + glu
   catalysed by: methylglutamate dehydrogenase [membrane] (inhibited by formaldehyde [membrane], 2-oxoglutarate [membrane], iodoacetamide [membrane], p-chloromercuribenzoate [membrane]); N-methyl glutamate dehydrogenase (MgdB, MgdC, MgdA, MgdD)

This is the pathway superpathway of trimethylamine degradation

Identifier: PWY-6962
